Organism: Salmonella paratyphi B (strain ATCC BAA-1250 / SPB7)

Sub-pathway: L-glutamate and succinate from L-arginine
Step 1 of 5: Arginine N-succinyltransferase, gene astA (SPAB_02039), UniProt A9N277, EC 2.3.1.109
  succinyl-CoA + L-arginine = N(2)-succinyl-L-arginine + CoA + H(+) [RHEA:15185]
  Function: Catalyzes the transfer of succinyl-CoA to arginine to produce N(2)-succinylarginine.
  Evidence for the pathway: by sequence model
Step 2 of 5: N-succinylarginine dihydrolase, gene astB (SPAB_02037), UniProt A9N275, EC 3.5.3.23
  N(2)-succinyl-L-arginine + 2 H2O + 2 H(+) = N(2)-succinyl-L-ornithine + 2 NH4(+) + CO2 [RHEA:19533]
  Function: Catalyzes the hydrolysis of N(2)-succinylarginine into N(2)-succinylornithine, ammonia and CO(2).
  Evidence for the pathway: by sequence model
Step 3 of 5: Succinylornithine transaminase, gene astC (SPAB_02040), UniProt A9N278, EC 2.6.1.81
  N(2)-succinyl-L-ornithine + 2-oxoglutarate = N-succinyl-L-glutamate 5-semialdehyde + L-glutamate [RHEA:16953]
  Cofactors: pyridoxal 5'-phosphate
  Evidence for the pathway: by sequence model
Step 4 of 5: N-succinylglutamate 5-semialdehyde dehydrogenase, gene astD (SPAB_02038), UniProt A9N276, EC 1.2.1.71
  N-succinyl-L-glutamate 5-semialdehyde + NAD(+) + H2O = N-succinyl-L-glutamate + NADH + 2 H(+) [RHEA:10812]
  Function: Catalyzes the NAD-dependent reduction of succinylglutamate semialdehyde into succinylglutamate.
  Evidence for the pathway: by sequence model
Step 5 of 5: Succinylglutamate desuccinylase, gene astE (SPAB_02036), UniProt A9N274, EC 3.5.1.96
  N-succinyl-L-glutamate + H2O = L-glutamate + succinate [RHEA:15169]
  Cofactors: Zn(2+)
  Evidence for the pathway: by sequence model

Pathway: L-arginine degradation via AST pathway (amino-acid degradation) in Salmonella paratyphi B (strain ATCC BAA-1250 / SPB7).
